Possible Homo sapiens genes, matched automatically to the figure's text: MTOR, PFKM, CRNDE, TEC

Caption: Graphical summary of the mechanisms of action of microRNAs and lncRNAs in renal fibrosis. NcRNAs with beneficial effects are colored in green, while those related to disease progression that could serve as therapeutic targets are colored in red. (A) MiR-29b has been found to inhibit renal fibrosis through its effect on the PI3A/AKT pathway, thus interfering with EMT, as observed through its similar effects to PI3K inhibitor LY294002. (B) MiR-122a, found in bone MSC-Exos, reduces autophagy and ameliorates renal fibrosis through inhibition of the mTOR signaling pathway. (C) Bone marrow MSC-Exos contain miR-21-5p, which reduces the glycolysis rate and slows down TEC proliferation. (D) MiR-26a-5p inhibits TGF-β1, which reduces EMT as well. (E) lncRNA CRNDE is associated with EMT progression as it targets miR-29a-3p
Paper: Exploring the Therapeutic Significance of microRNAs and lncRNAs in Kidney Diseases. Luis Alberto Bravo-Vázquez, et al. Genes (Basel). 2024 Jan;15(1). PMC10815231, F5
Pathway figure: Graphical summary of the mechanisms of action of microRNAs and lncRNAs in renal fibrosis
